Enzyme: Deleted entry
EC 3.6.3.11
Class: Hydrolases > Acting on acid anhydrides > Acting on acid anhydrides to catalyse transmembrane movement of substances

Comment
Deleted entry: Cl--transporting ATPase. The activity was only ever studied in crude extracts, and is an artifact.

History
EC 3.6.3.11 created 2000, deleted 2020
